Text mining of the figure suggests these Homo sapiens genes: TKT, GAPDH, AMT, PC, HPR, NONO, AGXT, RPE, CS, HLA-DRB1

Caption: Schematic model of drought responsive proteins involved in photosynthesis, carbon metabolism, fatty acid metabolism, and nitrogen and amino acid metabolism. The solid line indicates single-step reactions, and the dashed line indicates multi-step reactions. (A) Thylakoid reaction; (B) Calvin cycle; (C) Photorespiration; (D) Starch and sucrose metabolism; (E) Glycolysis; (F) Tricarboxylic acid (TCA) cycle; (G) Pentose phosphate pathway; (H) Nitrogen and amino acid metabolism; (I) Fatty acid metabolism. 1,3BPG: 1,3-bisphosphoglycerate; OMC: 2-oxoglutarate/malate carrier protein; MetE: 5-methyltetrahydropteroyltriglutamate-homocysteine methyltransferase; 6PG: 6-phosphogluconate; G6PDH: 6-phosphogluconate dehydrogenase; 6PGL: 6-phosphoglucono-δ-lactone; AHAS: acetohydroxyacid synthase; AH: aconitate hydratase; ACAD: acyl-CoA dehydrogenase; SAHase: adenosylhomocysteinase; ALAT: alanine aminotransferase; AGXT: alanine-glyoxylate aminotransferase; ADH: alcohol dehydrogenase; AldP: aldolase; AMT: aminomethyl transferase; AMY: amylase; AST: aspartate aminotransferase; ATPase: ATP synthase; AAC: ATP/ADP translocase; CA: carbonic anhydrase; FNR: chloroplast ferredoxin-NADP+ oxidoreductase; MSP: chloroplast manganese stabilizing protein; CS: cysteine synthase; Cyt b6f: cytochrome b6f complex; CCO: cytochrome c oxidase; Dic: dicarboxylate; DTC: dicarboxylate/tricarboxylate carrier; DLAT: dihydrolipoamide acetyltransferase; DHAP: dihydroxyacetone phosphate; ETCDB: electron carrier/iron ion binding protein; ENO: enolase; E4P: erythrose-4-phosphate; Fd: ferredoxin; F6P: fructose 6-phosphate; FBP: fructose-1,6-bisphosphate; FBPA: fructose-bisphosphate aldolase; G6P: glucose 6-phosphate; G1P: glucose-1-phosphate; GOGAT: glutamate synthase; GGAT: glutamate-glyoxylate aminotransferase; GS: glutamine synthetase; GAP: glyceraldehyde 3-phosphate; GAPDH: glyceraldehyde-3-phosphate dehydrogenase; GA: glyceric acid; GCS: glycine cleavage system; GDC: glycine decarboxylase; GO: glycolate oxidase; HCY: homocysteine; HPR: hydroxypyruvate reductase; IDH: isocitrate dehydrogenase; ICL: isocitrate lyase; LHCB: light-harvesting chlorophyll a/b-binding protein; LDH: lipoamide dehydrogenase; LDC: lysine decarboxylase; MDH: malate dehydrogenase; MS: methionine synthase; NDUFV: NADH dehydrogenase (ubiquinone) flavoprotein; NIR: nitrite reductase; OEC: oxygen-evolving complex protein; PEPCK: phosphoenol pyruvate carboxykinase; PEP: phosphoenolpyruvate; PGluM: phosphoglucomutase; PGA: phosphoglycerate; PGK: phosphoglycerate kinase; PGM: phosphoglycerate mutase; PRK: phosphoribulokinase; PSI: photosystem I reaction center protein; PSII: photosystem II reaction center protein; PC: plastocyanin; PDH: pyruvate dehydrogenase; DLDH: pyruvate dehydrogenase complex; PK: pyruvate kinase; R5P: ribose-5-phosphate; RPI: ribose-5-phosphate isomerase; Ru5P: ribulose 5-phosphate; Rubisco: ribulose-1,5-bisphosphate carboxylase/oxygenase; RCA: ribulose-1,5-bisphosphate carboxylase/oxygenase activase; RuBP: ribulose-1,5-disphosphate; RPE: ribulose-phosphate 3-epimerase; SAH: S-adenosyl-l-homocysteine; SAM: S-adenosylmethionine; SAMS: S-adenosylmethionine synthase; S7P: sedoheptulose 7-phosphate; SBPase: sedoheptulose-1,7-bisphosphatase; SBP: sedoheptulose-1,7-bisphosphate; SGAT: serine glyoxylate aminotransferase; SHMT: serine transhydroxymethyltransferase; SBE: starch branching enzyme; SS: starch synthase; SDH: succinate dehydrogenase; SCL: succinyl-CoA ligase; SUS: sucrose synthase; TLP: thylakoid lumen protein; TALDO: transaldolase; TKT: transketolase; Tric: tricarboxylate; TPI: triosephosphate isomerase; UDPG: uridine diphosphate glucose; UGPase: UTP-glucose pyrophosphorylase; VDAC: voltage dependent anion channel; X5P: xylulose 5-phosphate; α-KG: α-ketoglutarate.
Paper: Drought-Responsive Mechanisms in Plant Leaves Revealed by Proteomics. Xiaoli Wang, et al. Int J Mol Sci. 2016 Oct;17(10):1706. PMC5085738, F4
Pathway figure: Schematic model of drought responsive proteins involved in photosynthesis, carbon metabolism, fatty acid metabolism, and nitrogen and amino acid metabolism
